Ortholog: angiopoietin-related protein 6
KEGG ortholog K25360
Symbol: ANGPTL6

Functional classification
KEGG Orthology (KO) > Not Included in Pathway or Brite > Unclassified: signaling and cellular processes > Signaling proteins

Genes in model organisms
Homo sapiens (human): ANGPTL6
Mus musculus (house mouse): Angptl6
Rattus norvegicus (rat): Angptl6
Danio rerio (zebrafish): angptl6

References
Oike Y et al. Angiopoietin-related growth factor (AGF) promotes epidermal proliferation, remodeling, and regeneration. Proc Natl Acad Sci U S A 100:9494-9 (2003) PMID:12871997
